Exercise Training Alleviates Cardiac Fibrosis through Increasing Fibroblast Growth Factor 21 and Regulating TGFB1-Smad2/3-MMP2/9 Signaling in Mice with Myocardial Infarction
Exercise Training Alleviates Cardiac Fibrosis through Increasing Fibroblast Growth Factor 21 and Regulating TGF-β1-Smad2/3-MMP2/9 Signaling in Mice with Myocardial Infarction. Yixuan Ma, et al. Int J Mol Sci. 2021 Nov;22(22):12341. PMC8623999, F7

Aerobic and resistance exercise training up-regulated FGF21 inhibits the activation of TGF-β1-Smad2/3-MMP2/9 pathway and alleviates cardiac fibrosis following MI.

Text mining of the figure suggests these Homo sapiens genes: FGF21, SMAD2, SMAD3, MMP9, MMP2
Text mining of the figure suggests these Mus musculus genes: Fgf21, Smad2, Smad3, Mmp9, Mmp2
